Organism: Homo sapiens

Regulation collected from pathway and interaction resources:
- Binding partners, no direction known: SRC [DOMINO, SPIKE; PMID 17474147]

Intercellular roles and location: intracellular

Target: RALGAPB
Identifier: Q86X10
Protein name: Ral GTPase-activating protein subunit beta